Ortholog: carboxypeptidase A2
KEGG ortholog K01298
Symbol: CPA2
EC: 3.4.17.15

[Pathways]
Pancreatic secretion (map04972)
Protein digestion and absorption (map04974)

[Functional classification]
KEGG Orthology (KO) > Brite Hierarchies > Protein families: metabolism > Peptidases and inhibitors
Enzymes > 3. Hydrolases > 3.4  Acting on peptide bonds (peptidases) > 3.4.17  Metallocarboxypeptidases > 3.4.17.15  carboxypeptidase A2
Peptidases and inhibitors > Metallo peptidases > Family M14: carboxypeptidase A family

[Genes in model organisms]
Homo sapiens (human): CPA2
Mus musculus (house mouse): Cpa2
Rattus norvegicus (rat): Cpa2
Danio rerio (zebrafish): cpa4, cpa2

[Cross-references]
GO: 0004181

[References]
Aloy P et al. Comparative analysis of the sequences and three-dimensional models of human procarboxypeptidases A1, A2 and B. Biol Chem 379:149-55 (1998) PMID:9524066
Whitcomb DC and Lowe ME. Human pancreatic digestive enzymes. Dig Dis Sci 52:1-17 (2007) doi:10.1007/s10620-006-9589-z
Catasus L et al. The sequence and conformation of human pancreatic procarboxypeptidase A2. cDNA cloning, sequence analysis, and three-dimensional model. J Biol Chem 270:6651-7 (1995) PMID:7896805
